Curated chemical-gene interactions, Comparative Toxicogenomics Database (part 14 of 37)
Organism: Homo sapiens

- [NOG protein co-treated with the compound co-treated with dorsomorphin co-treated with 4-(5-benzo(1,3)dioxol-5-yl-4-pyridin-2-yl-1H-imidazol-2-yl)benzamide] results in increased expression of DCBLD1 mRNA (PMID 27188386)
- [NOG protein co-treated with the compound co-treated with dorsomorphin co-treated with 4-(5-benzo(1,3)dioxol-5-yl-4-pyridin-2-yl-1H-imidazol-2-yl)benzamide] results in increased expression of DCC mRNA (PMID 27188386)
- [NOG protein co-treated with the compound co-treated with dorsomorphin co-treated with 4-(5-benzo(1,3)dioxol-5-yl-4-pyridin-2-yl-1H-imidazol-2-yl)benzamide] results in increased expression of DCDC1 mRNA (PMID 27188386)
- [NOG protein co-treated with the compound co-treated with dorsomorphin co-treated with 4-(5-benzo(1,3)dioxol-5-yl-4-pyridin-2-yl-1H-imidazol-2-yl)benzamide] results in increased expression of DCLK1 mRNA (PMID 27188386)
- [NOG protein co-treated with the compound co-treated with dorsomorphin co-treated with 4-(5-benzo(1,3)dioxol-5-yl-4-pyridin-2-yl-1H-imidazol-2-yl)benzamide] results in decreased expression of DCLK2 mRNA (PMID 27188386)
- [Hydralazine co-treated with the compound] results in increased expression of DCLRE1C mRNA (PMID 17183730)
- [NOG protein co-treated with the compound co-treated with dorsomorphin co-treated with 4-(5-benzo(1,3)dioxol-5-yl-4-pyridin-2-yl-1H-imidazol-2-yl)benzamide] results in increased expression of DCN mRNA (PMID 27188386)
- [Hydralazine co-treated with the compound] results in increased expression of DCP1A mRNA (PMID 17183730)
- [NOG protein co-treated with the compound co-treated with dorsomorphin co-treated with 4-(5-benzo(1,3)dioxol-5-yl-4-pyridin-2-yl-1H-imidazol-2-yl)benzamide] results in increased expression of DCTN5 mRNA (PMID 27188386)
- [NOG protein co-treated with the compound co-treated with dorsomorphin co-treated with 4-(5-benzo(1,3)dioxol-5-yl-4-pyridin-2-yl-1H-imidazol-2-yl)benzamide] results in increased expression of DCTPP1 mRNA (PMID 27188386)
- [NOG protein co-treated with the compound co-treated with dorsomorphin co-treated with 4-(5-benzo(1,3)dioxol-5-yl-4-pyridin-2-yl-1H-imidazol-2-yl)benzamide] results in decreased expression of DCUN1D4 mRNA (PMID 27188386)
- [NOG protein co-treated with the compound co-treated with dorsomorphin co-treated with 4-(5-benzo(1,3)dioxol-5-yl-4-pyridin-2-yl-1H-imidazol-2-yl)benzamide] results in increased expression of DCX mRNA (PMID 27188386)
- [NOG protein co-treated with the compound co-treated with dorsomorphin co-treated with 4-(5-benzo(1,3)dioxol-5-yl-4-pyridin-2-yl-1H-imidazol-2-yl)benzamide] results in increased expression of DCXR mRNA (PMID 27188386)
- [NOG protein co-treated with the compound co-treated with dorsomorphin co-treated with 4-(5-benzo(1,3)dioxol-5-yl-4-pyridin-2-yl-1H-imidazol-2-yl)benzamide] results in decreased expression of DDAH2 mRNA (PMID 27188386)
- [Hydralazine co-treated with the compound] results in increased expression of DDEFL1 mRNA (PMID 17183730)
- [NOG protein co-treated with the compound co-treated with dorsomorphin co-treated with 4-(5-benzo(1,3)dioxol-5-yl-4-pyridin-2-yl-1H-imidazol-2-yl)benzamide] results in increased expression of DDHD1 mRNA (PMID 27188386)
- [NOG protein co-treated with the compound co-treated with dorsomorphin co-treated with 4-(5-benzo(1,3)dioxol-5-yl-4-pyridin-2-yl-1H-imidazol-2-yl)benzamide] results in increased expression of DDIT4 mRNA (PMID 27188386)
- [NOG protein co-treated with the compound co-treated with dorsomorphin co-treated with 4-(5-benzo(1,3)dioxol-5-yl-4-pyridin-2-yl-1H-imidazol-2-yl)benzamide] results in decreased expression of DDIT4L mRNA (PMID 27188386)
- [NOG protein co-treated with the compound co-treated with dorsomorphin co-treated with 4-(5-benzo(1,3)dioxol-5-yl-4-pyridin-2-yl-1H-imidazol-2-yl)benzamide] results in decreased expression of DDR1 mRNA (PMID 27188386)
- [Hydralazine co-treated with the compound] results in increased expression of DDT mRNA (PMID 17183730)
- [NOG protein co-treated with the compound co-treated with dorsomorphin co-treated with 4-(5-benzo(1,3)dioxol-5-yl-4-pyridin-2-yl-1H-imidazol-2-yl)benzamide] results in decreased expression of DDX17 mRNA (PMID 27188386)
- [NOG protein co-treated with the compound co-treated with dorsomorphin co-treated with 4-(5-benzo(1,3)dioxol-5-yl-4-pyridin-2-yl-1H-imidazol-2-yl)benzamide] results in decreased expression of DDX25 mRNA (PMID 27188386)
- [Hydralazine co-treated with the compound] results in increased expression of DDX27 mRNA (PMID 17183730)
- [Hydralazine co-treated with the compound] results in increased expression of DDX46 mRNA (PMID 17183730)
- [NOG protein co-treated with the compound co-treated with dorsomorphin co-treated with 4-(5-benzo(1,3)dioxol-5-yl-4-pyridin-2-yl-1H-imidazol-2-yl)benzamide] results in decreased expression of DDX5 mRNA (PMID 27188386)
- [NOG protein co-treated with the compound co-treated with dorsomorphin co-treated with 4-(5-benzo(1,3)dioxol-5-yl-4-pyridin-2-yl-1H-imidazol-2-yl)benzamide] results in increased expression of DECR1 mRNA (PMID 27188386)
- [NOG protein co-treated with the compound co-treated with dorsomorphin co-treated with 4-(5-benzo(1,3)dioxol-5-yl-4-pyridin-2-yl-1H-imidazol-2-yl)benzamide] results in increased expression of DEF6 mRNA (PMID 27188386)
- [NOG protein co-treated with the compound co-treated with dorsomorphin co-treated with 4-(5-benzo(1,3)dioxol-5-yl-4-pyridin-2-yl-1H-imidazol-2-yl)benzamide] results in decreased expression of DELE1 mRNA (PMID 27188386)
- [NOG protein co-treated with the compound co-treated with dorsomorphin co-treated with 4-(5-benzo(1,3)dioxol-5-yl-4-pyridin-2-yl-1H-imidazol-2-yl)benzamide] results in decreased expression of DENND11 mRNA (PMID 27188386)
- [NOG protein co-treated with the compound co-treated with dorsomorphin co-treated with 4-(5-benzo(1,3)dioxol-5-yl-4-pyridin-2-yl-1H-imidazol-2-yl)benzamide] results in decreased expression of DENND1A mRNA (PMID 27188386)
- [NOG protein co-treated with the compound co-treated with dorsomorphin co-treated with 4-(5-benzo(1,3)dioxol-5-yl-4-pyridin-2-yl-1H-imidazol-2-yl)benzamide] results in decreased expression of DENND1B mRNA (PMID 27188386)
- [NOG protein co-treated with the compound co-treated with dorsomorphin co-treated with 4-(5-benzo(1,3)dioxol-5-yl-4-pyridin-2-yl-1H-imidazol-2-yl)benzamide] results in decreased expression of DENND2A mRNA (PMID 27188386)
- [NOG protein co-treated with the compound co-treated with dorsomorphin co-treated with 4-(5-benzo(1,3)dioxol-5-yl-4-pyridin-2-yl-1H-imidazol-2-yl)benzamide] results in increased expression of DENND2C mRNA (PMID 27188386)
- [NOG protein co-treated with the compound co-treated with dorsomorphin co-treated with 4-(5-benzo(1,3)dioxol-5-yl-4-pyridin-2-yl-1H-imidazol-2-yl)benzamide] results in increased expression of DENND4A mRNA (PMID 27188386)
- [NOG protein co-treated with the compound co-treated with dorsomorphin co-treated with 4-(5-benzo(1,3)dioxol-5-yl-4-pyridin-2-yl-1H-imidazol-2-yl)benzamide] results in decreased expression of DENND5A mRNA (PMID 27188386)
- [NOG protein co-treated with the compound co-treated with dorsomorphin co-treated with 4-(5-benzo(1,3)dioxol-5-yl-4-pyridin-2-yl-1H-imidazol-2-yl)benzamide] results in decreased expression of DEPDC4 mRNA (PMID 27188386)
- [NOG protein co-treated with the compound co-treated with dorsomorphin co-treated with 4-(5-benzo(1,3)dioxol-5-yl-4-pyridin-2-yl-1H-imidazol-2-yl)benzamide] results in increased expression of DEPDC7 mRNA (PMID 27188386)
- [NOG protein co-treated with the compound co-treated with dorsomorphin co-treated with 4-(5-benzo(1,3)dioxol-5-yl-4-pyridin-2-yl-1H-imidazol-2-yl)benzamide] results in increased expression of DEPTOR mRNA (PMID 27188386)
- [NOG protein co-treated with the compound co-treated with dorsomorphin co-treated with 4-(5-benzo(1,3)dioxol-5-yl-4-pyridin-2-yl-1H-imidazol-2-yl)benzamide] results in decreased expression of DERL2 mRNA (PMID 27188386)
- [NOG protein co-treated with the compound co-treated with dorsomorphin co-treated with 4-(5-benzo(1,3)dioxol-5-yl-4-pyridin-2-yl-1H-imidazol-2-yl)benzamide] results in increased expression of DFFA mRNA (PMID 27188386)
- Acetylcysteine inhibits the reaction [the compound results in increased expression of DGAT2 mRNA] (PMID 33007364)
- Acetylcysteine inhibits the reaction [the compound results in increased expression of DGAT2 protein] (PMID 33007364)
- allyl sulfide inhibits the reaction [the compound results in increased expression of DGAT2 mRNA] (PMID 33007364)
- allyl sulfide inhibits the reaction [the compound results in increased expression of DGAT2 protein] (PMID 33007364)
- [Hydralazine co-treated with the compound] results in increased expression of DGCR5 mRNA (PMID 17183730)
- [NOG protein co-treated with the compound co-treated with dorsomorphin co-treated with 4-(5-benzo(1,3)dioxol-5-yl-4-pyridin-2-yl-1H-imidazol-2-yl)benzamide] results in increased expression of DGKE mRNA (PMID 27188386)
- [NOG protein co-treated with the compound co-treated with dorsomorphin co-treated with 4-(5-benzo(1,3)dioxol-5-yl-4-pyridin-2-yl-1H-imidazol-2-yl)benzamide] results in increased expression of DGKK mRNA (PMID 27188386)
- [NOG protein co-treated with the compound co-treated with dorsomorphin co-treated with 4-(5-benzo(1,3)dioxol-5-yl-4-pyridin-2-yl-1H-imidazol-2-yl)benzamide] results in decreased expression of DHRS12 mRNA (PMID 27188386)
- [NOG protein co-treated with the compound co-treated with dorsomorphin co-treated with 4-(5-benzo(1,3)dioxol-5-yl-4-pyridin-2-yl-1H-imidazol-2-yl)benzamide] results in increased expression of DHRS2 mRNA (PMID 27188386)
- [Hydralazine co-treated with the compound] results in decreased expression of DHRS4-AS1 mRNA (PMID 17183730)
- [NOG protein co-treated with the compound co-treated with dorsomorphin co-treated with 4-(5-benzo(1,3)dioxol-5-yl-4-pyridin-2-yl-1H-imidazol-2-yl)benzamide] results in increased expression of DHRS7 mRNA (PMID 27188386)
- [NOG protein co-treated with the compound co-treated with dorsomorphin co-treated with 4-(5-benzo(1,3)dioxol-5-yl-4-pyridin-2-yl-1H-imidazol-2-yl)benzamide] results in decreased expression of DHRSX mRNA (PMID 27188386)
- [NOG protein co-treated with the compound co-treated with dorsomorphin co-treated with 4-(5-benzo(1,3)dioxol-5-yl-4-pyridin-2-yl-1H-imidazol-2-yl)benzamide] results in decreased expression of DHX30 mRNA (PMID 27188386)
- [NOG protein co-treated with the compound co-treated with dorsomorphin co-treated with 4-(5-benzo(1,3)dioxol-5-yl-4-pyridin-2-yl-1H-imidazol-2-yl)benzamide] results in decreased expression of DICER1-AS1 mRNA (PMID 27188386)
- [NOG protein co-treated with the compound co-treated with dorsomorphin co-treated with 4-(5-benzo(1,3)dioxol-5-yl-4-pyridin-2-yl-1H-imidazol-2-yl)benzamide] results in decreased expression of DIDO1 mRNA (PMID 27188386)
- [NOG protein co-treated with the compound co-treated with dorsomorphin co-treated with 4-(5-benzo(1,3)dioxol-5-yl-4-pyridin-2-yl-1H-imidazol-2-yl)benzamide] results in decreased expression of DIPK1C mRNA (PMID 27188386)
- [NOG protein co-treated with the compound co-treated with dorsomorphin co-treated with 4-(5-benzo(1,3)dioxol-5-yl-4-pyridin-2-yl-1H-imidazol-2-yl)benzamide] results in increased expression of DIRAS3 mRNA (PMID 27188386)
- [NOG protein co-treated with the compound co-treated with dorsomorphin co-treated with 4-(5-benzo(1,3)dioxol-5-yl-4-pyridin-2-yl-1H-imidazol-2-yl)benzamide] results in increased expression of DISP1 mRNA (PMID 27188386)
- [NOG protein co-treated with the compound co-treated with dorsomorphin co-treated with 4-(5-benzo(1,3)dioxol-5-yl-4-pyridin-2-yl-1H-imidazol-2-yl)benzamide] results in decreased expression of DKK1 mRNA (PMID 27188386)
- [NOG protein co-treated with the compound co-treated with dorsomorphin co-treated with 4-(5-benzo(1,3)dioxol-5-yl-4-pyridin-2-yl-1H-imidazol-2-yl)benzamide] results in increased expression of DKK3 mRNA (PMID 27188386)
- [Hydralazine co-treated with the compound] results in decreased expression of DLAT mRNA (PMID 17183730)
- [NOG protein co-treated with the compound co-treated with dorsomorphin co-treated with 4-(5-benzo(1,3)dioxol-5-yl-4-pyridin-2-yl-1H-imidazol-2-yl)benzamide] results in increased expression of DLC1 mRNA (PMID 27188386)
- [NOG protein co-treated with the compound co-treated with dorsomorphin co-treated with 4-(5-benzo(1,3)dioxol-5-yl-4-pyridin-2-yl-1H-imidazol-2-yl)benzamide] results in decreased expression of DLG3 mRNA (PMID 27188386)
- [NOG protein co-treated with the compound co-treated with dorsomorphin co-treated with 4-(5-benzo(1,3)dioxol-5-yl-4-pyridin-2-yl-1H-imidazol-2-yl)benzamide] results in decreased expression of DLG4 mRNA (PMID 27188386)
- [NOG protein co-treated with the compound co-treated with dorsomorphin co-treated with 4-(5-benzo(1,3)dioxol-5-yl-4-pyridin-2-yl-1H-imidazol-2-yl)benzamide] results in decreased expression of DLK1 mRNA (PMID 27188386)
- [NOG protein co-treated with the compound co-treated with dorsomorphin co-treated with 4-(5-benzo(1,3)dioxol-5-yl-4-pyridin-2-yl-1H-imidazol-2-yl)benzamide] results in decreased expression of DLL1 mRNA (PMID 27188386)
- [NOG protein co-treated with the compound co-treated with dorsomorphin co-treated with 4-(5-benzo(1,3)dioxol-5-yl-4-pyridin-2-yl-1H-imidazol-2-yl)benzamide] results in increased expression of DLX1 mRNA (PMID 27188386)
- [NOG protein co-treated with the compound co-treated with dorsomorphin co-treated with 4-(5-benzo(1,3)dioxol-5-yl-4-pyridin-2-yl-1H-imidazol-2-yl)benzamide] results in increased expression of DLX2 mRNA (PMID 27188386)
- [NOG protein co-treated with the compound co-treated with dorsomorphin co-treated with 4-(5-benzo(1,3)dioxol-5-yl-4-pyridin-2-yl-1H-imidazol-2-yl)benzamide] results in increased expression of DLX3 mRNA (PMID 27188386)
- [NOG protein co-treated with the compound co-treated with dorsomorphin co-treated with 4-(5-benzo(1,3)dioxol-5-yl-4-pyridin-2-yl-1H-imidazol-2-yl)benzamide] results in increased expression of DLX4 mRNA (PMID 27188386)
- [NOG protein co-treated with the compound co-treated with dorsomorphin co-treated with 4-(5-benzo(1,3)dioxol-5-yl-4-pyridin-2-yl-1H-imidazol-2-yl)benzamide] results in increased expression of DLX5 mRNA (PMID 27188386)
- [NOG protein co-treated with the compound co-treated with dorsomorphin co-treated with 4-(5-benzo(1,3)dioxol-5-yl-4-pyridin-2-yl-1H-imidazol-2-yl)benzamide] results in decreased expression of DMAC2L mRNA (PMID 27188386)
- [NOG protein co-treated with the compound co-treated with dorsomorphin co-treated with 4-(5-benzo(1,3)dioxol-5-yl-4-pyridin-2-yl-1H-imidazol-2-yl)benzamide] results in decreased expression of DMRT3 mRNA (PMID 27188386)
- [NOG protein co-treated with the compound co-treated with dorsomorphin co-treated with 4-(5-benzo(1,3)dioxol-5-yl-4-pyridin-2-yl-1H-imidazol-2-yl)benzamide] results in decreased expression of DMRTA2 mRNA (PMID 27188386)
- [NOG protein co-treated with the compound co-treated with dorsomorphin co-treated with 4-(5-benzo(1,3)dioxol-5-yl-4-pyridin-2-yl-1H-imidazol-2-yl)benzamide] results in increased expression of DNAAF11 mRNA (PMID 27188386)
- [Hydralazine co-treated with the compound] results in decreased expression of DNAAF5 mRNA (PMID 17183730)
- [Hydralazine co-treated with the compound] results in increased expression of DNAH14 mRNA (PMID 17183730)
- [NOG protein co-treated with the compound co-treated with dorsomorphin co-treated with 4-(5-benzo(1,3)dioxol-5-yl-4-pyridin-2-yl-1H-imidazol-2-yl)benzamide] results in increased expression of DNAI3 mRNA (PMID 27188386)
- [Hydralazine co-treated with the compound] results in increased expression of DNAJA3 mRNA (PMID 17183730)
- [NOG protein co-treated with the compound co-treated with dorsomorphin co-treated with 4-(5-benzo(1,3)dioxol-5-yl-4-pyridin-2-yl-1H-imidazol-2-yl)benzamide] results in increased expression of DNAJC1 mRNA (PMID 27188386)
- [NOG protein co-treated with the compound co-treated with dorsomorphin co-treated with 4-(5-benzo(1,3)dioxol-5-yl-4-pyridin-2-yl-1H-imidazol-2-yl)benzamide] results in increased expression of DNAJC12 mRNA (PMID 27188386)
- [NOG protein co-treated with the compound co-treated with dorsomorphin co-treated with 4-(5-benzo(1,3)dioxol-5-yl-4-pyridin-2-yl-1H-imidazol-2-yl)benzamide] results in increased expression of DNAJC15 mRNA (PMID 27188386)
- [NOG protein co-treated with the compound co-treated with dorsomorphin co-treated with 4-(5-benzo(1,3)dioxol-5-yl-4-pyridin-2-yl-1H-imidazol-2-yl)benzamide] results in decreased expression of DNAJC18 mRNA (PMID 27188386)
- [Hydralazine co-treated with the compound] results in increased expression of DNAJC3 mRNA (PMID 17183730)
- [NOG protein co-treated with the compound co-treated with dorsomorphin co-treated with 4-(5-benzo(1,3)dioxol-5-yl-4-pyridin-2-yl-1H-imidazol-2-yl)benzamide] results in increased expression of DNAJC3 mRNA (PMID 27188386)
- [NOG protein co-treated with the compound co-treated with dorsomorphin co-treated with 4-(5-benzo(1,3)dioxol-5-yl-4-pyridin-2-yl-1H-imidazol-2-yl)benzamide] results in increased expression of DNAJC6 mRNA (PMID 27188386)
- [Hydralazine co-treated with the compound] results in increased expression of DNAJC8 mRNA (PMID 17183730)
- [NOG protein co-treated with the compound co-treated with dorsomorphin co-treated with 4-(5-benzo(1,3)dioxol-5-yl-4-pyridin-2-yl-1H-imidazol-2-yl)benzamide] results in decreased expression of DNALI1 mRNA (PMID 27188386)
- [NOG protein co-treated with the compound co-treated with dorsomorphin co-treated with 4-(5-benzo(1,3)dioxol-5-yl-4-pyridin-2-yl-1H-imidazol-2-yl)benzamide] results in decreased expression of DNASE1 mRNA (PMID 27188386)
- [NOG protein co-treated with the compound co-treated with dorsomorphin co-treated with 4-(5-benzo(1,3)dioxol-5-yl-4-pyridin-2-yl-1H-imidazol-2-yl)benzamide] results in decreased expression of DNASE1L1 mRNA (PMID 27188386)
- [NOG protein co-treated with the compound co-treated with dorsomorphin co-treated with 4-(5-benzo(1,3)dioxol-5-yl-4-pyridin-2-yl-1H-imidazol-2-yl)benzamide] results in increased expression of DNER mRNA (PMID 27188386)
- [Hydralazine co-treated with the compound] results in increased expression of DNHD1 mRNA (PMID 17183730)
- [NOG protein co-treated with the compound co-treated with dorsomorphin co-treated with 4-(5-benzo(1,3)dioxol-5-yl-4-pyridin-2-yl-1H-imidazol-2-yl)benzamide] results in decreased expression of DNHD1 mRNA (PMID 27188386)
- [NOG protein co-treated with the compound co-treated with dorsomorphin co-treated with 4-(5-benzo(1,3)dioxol-5-yl-4-pyridin-2-yl-1H-imidazol-2-yl)benzamide] results in increased expression of DNM2 mRNA (PMID 27188386)
- [NOG protein co-treated with the compound co-treated with dorsomorphin co-treated with 4-(5-benzo(1,3)dioxol-5-yl-4-pyridin-2-yl-1H-imidazol-2-yl)benzamide] results in increased expression of DNM3 mRNA (PMID 27188386)
- [NOG protein co-treated with the compound co-treated with dorsomorphin co-treated with 4-(5-benzo(1,3)dioxol-5-yl-4-pyridin-2-yl-1H-imidazol-2-yl)benzamide] results in decreased expression of DOCK3 mRNA (PMID 27188386)
- [NOG protein co-treated with the compound co-treated with dorsomorphin co-treated with 4-(5-benzo(1,3)dioxol-5-yl-4-pyridin-2-yl-1H-imidazol-2-yl)benzamide] results in increased expression of DOCK4 mRNA (PMID 27188386)
- [NOG protein co-treated with the compound co-treated with dorsomorphin co-treated with 4-(5-benzo(1,3)dioxol-5-yl-4-pyridin-2-yl-1H-imidazol-2-yl)benzamide] results in increased expression of DOCK5 mRNA (PMID 27188386)
- [NOG protein co-treated with the compound co-treated with dorsomorphin co-treated with 4-(5-benzo(1,3)dioxol-5-yl-4-pyridin-2-yl-1H-imidazol-2-yl)benzamide] results in decreased expression of DOCK7 mRNA (PMID 27188386)
- [NOG protein co-treated with the compound co-treated with dorsomorphin co-treated with 4-(5-benzo(1,3)dioxol-5-yl-4-pyridin-2-yl-1H-imidazol-2-yl)benzamide] results in decreased expression of DOCK8 mRNA (PMID 27188386)
- [NOG protein co-treated with the compound co-treated with dorsomorphin co-treated with 4-(5-benzo(1,3)dioxol-5-yl-4-pyridin-2-yl-1H-imidazol-2-yl)benzamide] results in increased expression of DOCK9 mRNA (PMID 27188386)
- [NOG protein co-treated with the compound co-treated with dorsomorphin co-treated with 4-(5-benzo(1,3)dioxol-5-yl-4-pyridin-2-yl-1H-imidazol-2-yl)benzamide] results in decreased expression of DOT1L mRNA (PMID 27188386)
- [NOG protein co-treated with the compound co-treated with dorsomorphin co-treated with 4-(5-benzo(1,3)dioxol-5-yl-4-pyridin-2-yl-1H-imidazol-2-yl)benzamide] results in increased expression of DPF3 mRNA (PMID 27188386)
- [NOG protein co-treated with the compound co-treated with dorsomorphin co-treated with 4-(5-benzo(1,3)dioxol-5-yl-4-pyridin-2-yl-1H-imidazol-2-yl)benzamide] results in increased expression of DPP10 mRNA (PMID 27188386)
- [NOG protein co-treated with the compound co-treated with dorsomorphin co-treated with 4-(5-benzo(1,3)dioxol-5-yl-4-pyridin-2-yl-1H-imidazol-2-yl)benzamide] results in increased expression of DPP10-AS1 mRNA (PMID 27188386)
- [NOG protein co-treated with the compound co-treated with dorsomorphin co-treated with 4-(5-benzo(1,3)dioxol-5-yl-4-pyridin-2-yl-1H-imidazol-2-yl)benzamide] results in decreased expression of DPPA4 mRNA (PMID 27188386)
- [NOG protein co-treated with the compound co-treated with dorsomorphin co-treated with 4-(5-benzo(1,3)dioxol-5-yl-4-pyridin-2-yl-1H-imidazol-2-yl)benzamide] results in decreased expression of DPY19L1 mRNA (PMID 27188386)
- [NOG protein co-treated with the compound co-treated with dorsomorphin co-treated with 4-(5-benzo(1,3)dioxol-5-yl-4-pyridin-2-yl-1H-imidazol-2-yl)benzamide] results in decreased expression of DPY19L1P1 mRNA (PMID 27188386)
- [NOG protein co-treated with the compound co-treated with dorsomorphin co-treated with 4-(5-benzo(1,3)dioxol-5-yl-4-pyridin-2-yl-1H-imidazol-2-yl)benzamide] results in increased expression of DPY19L2 mRNA (PMID 27188386)
- [Hydralazine co-treated with the compound] results in increased expression of DPY19L3 mRNA (PMID 17183730)
- [NOG protein co-treated with the compound co-treated with dorsomorphin co-treated with 4-(5-benzo(1,3)dioxol-5-yl-4-pyridin-2-yl-1H-imidazol-2-yl)benzamide] results in decreased expression of DPY19L3 mRNA (PMID 27188386)
- [NOG protein co-treated with the compound co-treated with dorsomorphin co-treated with 4-(5-benzo(1,3)dioxol-5-yl-4-pyridin-2-yl-1H-imidazol-2-yl)benzamide] results in decreased expression of DPY19L4 mRNA (PMID 27188386)
- [NOG protein co-treated with the compound co-treated with dorsomorphin co-treated with 4-(5-benzo(1,3)dioxol-5-yl-4-pyridin-2-yl-1H-imidazol-2-yl)benzamide] results in increased expression of DPYD mRNA (PMID 27188386)
- [NOG protein co-treated with the compound co-treated with dorsomorphin co-treated with 4-(5-benzo(1,3)dioxol-5-yl-4-pyridin-2-yl-1H-imidazol-2-yl)benzamide] results in decreased expression of DPYSL3 mRNA (PMID 27188386)
- [NOG protein co-treated with the compound co-treated with dorsomorphin co-treated with 4-(5-benzo(1,3)dioxol-5-yl-4-pyridin-2-yl-1H-imidazol-2-yl)benzamide] results in increased expression of DRAM1 mRNA (PMID 27188386)
- [NOG protein co-treated with the compound co-treated with dorsomorphin co-treated with 4-(5-benzo(1,3)dioxol-5-yl-4-pyridin-2-yl-1H-imidazol-2-yl)benzamide] results in decreased expression of DRAM2 mRNA (PMID 27188386)
- [NOG protein co-treated with the compound co-treated with dorsomorphin co-treated with 4-(5-benzo(1,3)dioxol-5-yl-4-pyridin-2-yl-1H-imidazol-2-yl)benzamide] results in increased expression of DRAXIN mRNA (PMID 27188386)
- [NOG protein co-treated with the compound co-treated with dorsomorphin co-treated with 4-(5-benzo(1,3)dioxol-5-yl-4-pyridin-2-yl-1H-imidazol-2-yl)benzamide] results in increased expression of DRC11 mRNA (PMID 27188386)
- [NOG protein co-treated with the compound co-treated with dorsomorphin co-treated with 4-(5-benzo(1,3)dioxol-5-yl-4-pyridin-2-yl-1H-imidazol-2-yl)benzamide] results in decreased expression of DRC8 mRNA (PMID 27188386)
- [NOG protein co-treated with the compound co-treated with dorsomorphin co-treated with 4-(5-benzo(1,3)dioxol-5-yl-4-pyridin-2-yl-1H-imidazol-2-yl)benzamide] results in decreased expression of DRC9 mRNA (PMID 27188386)
- [Hydralazine co-treated with the compound] results in increased expression of DRD4 mRNA (PMID 17183730)
- [NOG protein co-treated with the compound co-treated with dorsomorphin co-treated with 4-(5-benzo(1,3)dioxol-5-yl-4-pyridin-2-yl-1H-imidazol-2-yl)benzamide] results in decreased expression of DRD4 mRNA (PMID 27188386)
- [NOG protein co-treated with the compound co-treated with dorsomorphin co-treated with 4-(5-benzo(1,3)dioxol-5-yl-4-pyridin-2-yl-1H-imidazol-2-yl)benzamide] results in increased expression of DSC2 mRNA (PMID 27188386)
- [NOG protein co-treated with the compound co-treated with dorsomorphin co-treated with 4-(5-benzo(1,3)dioxol-5-yl-4-pyridin-2-yl-1H-imidazol-2-yl)benzamide] results in increased expression of DSC3 mRNA (PMID 27188386)
- [Hydralazine co-treated with the compound] results in increased expression of DSCC1 mRNA (PMID 17183730)
- [NOG protein co-treated with the compound co-treated with dorsomorphin co-treated with 4-(5-benzo(1,3)dioxol-5-yl-4-pyridin-2-yl-1H-imidazol-2-yl)benzamide] results in increased expression of DSEL mRNA (PMID 27188386)
- [NOG protein co-treated with the compound co-treated with dorsomorphin co-treated with 4-(5-benzo(1,3)dioxol-5-yl-4-pyridin-2-yl-1H-imidazol-2-yl)benzamide] results in decreased expression of DSG4 mRNA (PMID 27188386)
- [NOG protein co-treated with the compound co-treated with dorsomorphin co-treated with 4-(5-benzo(1,3)dioxol-5-yl-4-pyridin-2-yl-1H-imidazol-2-yl)benzamide] results in increased expression of DSP mRNA (PMID 27188386)
- [NOG protein co-treated with the compound co-treated with dorsomorphin co-treated with 4-(5-benzo(1,3)dioxol-5-yl-4-pyridin-2-yl-1H-imidazol-2-yl)benzamide] results in decreased expression of DST mRNA (PMID 27188386)
- [NOG protein co-treated with the compound co-treated with dorsomorphin co-treated with 4-(5-benzo(1,3)dioxol-5-yl-4-pyridin-2-yl-1H-imidazol-2-yl)benzamide] results in increased expression of DSTN mRNA (PMID 27188386)
- [NOG protein co-treated with the compound co-treated with dorsomorphin co-treated with 4-(5-benzo(1,3)dioxol-5-yl-4-pyridin-2-yl-1H-imidazol-2-yl)benzamide] results in decreased expression of DSTYK mRNA (PMID 27188386)
- [NOG protein co-treated with the compound co-treated with dorsomorphin co-treated with 4-(5-benzo(1,3)dioxol-5-yl-4-pyridin-2-yl-1H-imidazol-2-yl)benzamide] results in increased expression of DTD2 mRNA (PMID 27188386)
- [NOG protein co-treated with the compound co-treated with dorsomorphin co-treated with 4-(5-benzo(1,3)dioxol-5-yl-4-pyridin-2-yl-1H-imidazol-2-yl)benzamide] results in increased expression of DTNA mRNA (PMID 27188386)
- [NOG protein co-treated with the compound co-treated with dorsomorphin co-treated with 4-(5-benzo(1,3)dioxol-5-yl-4-pyridin-2-yl-1H-imidazol-2-yl)benzamide] results in decreased expression of DTX3 mRNA (PMID 27188386)
- [NOG protein co-treated with the compound co-treated with dorsomorphin co-treated with 4-(5-benzo(1,3)dioxol-5-yl-4-pyridin-2-yl-1H-imidazol-2-yl)benzamide] results in decreased expression of DTYMK mRNA (PMID 27188386)
- [NOG protein co-treated with the compound co-treated with dorsomorphin co-treated with 4-(5-benzo(1,3)dioxol-5-yl-4-pyridin-2-yl-1H-imidazol-2-yl)benzamide] results in increased expression of DUBR mRNA (PMID 27188386)
- [NOG protein co-treated with the compound co-treated with dorsomorphin co-treated with 4-(5-benzo(1,3)dioxol-5-yl-4-pyridin-2-yl-1H-imidazol-2-yl)benzamide] results in increased expression of DUSP23 mRNA (PMID 27188386)
- [NOG protein co-treated with the compound co-treated with dorsomorphin co-treated with 4-(5-benzo(1,3)dioxol-5-yl-4-pyridin-2-yl-1H-imidazol-2-yl)benzamide] results in increased expression of DUSP26 mRNA (PMID 27188386)
- [NOG protein co-treated with the compound co-treated with dorsomorphin co-treated with 4-(5-benzo(1,3)dioxol-5-yl-4-pyridin-2-yl-1H-imidazol-2-yl)benzamide] results in decreased expression of DUSP28 mRNA (PMID 27188386)
- [NOG protein co-treated with the compound co-treated with dorsomorphin co-treated with 4-(5-benzo(1,3)dioxol-5-yl-4-pyridin-2-yl-1H-imidazol-2-yl)benzamide] results in decreased expression of DUSP4 mRNA (PMID 27188386)
- [NOG protein co-treated with the compound co-treated with dorsomorphin co-treated with 4-(5-benzo(1,3)dioxol-5-yl-4-pyridin-2-yl-1H-imidazol-2-yl)benzamide] results in increased expression of DUSP5 mRNA (PMID 27188386)
- [NOG protein co-treated with the compound co-treated with dorsomorphin co-treated with 4-(5-benzo(1,3)dioxol-5-yl-4-pyridin-2-yl-1H-imidazol-2-yl)benzamide] results in increased expression of DUSP5P1 mRNA (PMID 27188386)
- [NOG protein co-treated with the compound co-treated with dorsomorphin co-treated with 4-(5-benzo(1,3)dioxol-5-yl-4-pyridin-2-yl-1H-imidazol-2-yl)benzamide] results in increased expression of DUT mRNA (PMID 27188386)
- [NOG protein co-treated with the compound co-treated with dorsomorphin co-treated with 4-(5-benzo(1,3)dioxol-5-yl-4-pyridin-2-yl-1H-imidazol-2-yl)benzamide] results in increased expression of DYNC1I1 mRNA (PMID 27188386)
- [Hydralazine co-treated with the compound] results in increased expression of DYNC1LI1 mRNA (PMID 17183730)
- [NOG protein co-treated with the compound co-treated with dorsomorphin co-treated with 4-(5-benzo(1,3)dioxol-5-yl-4-pyridin-2-yl-1H-imidazol-2-yl)benzamide] results in decreased expression of DYNC1LI1 mRNA (PMID 27188386)

Compound: Valproic Acid (MeSH D014635)
